Phloretin (cpd00576) in ModelSEED biochemistry

formula C15H14O5, charge 0, mass 274.0; SMILES O=C(CCc1ccc(O)cc1)c1c(O)cc(O)cc1O; InChIKey VGEREEWJJVICBM-UHFFFAOYSA-N

Synonyms: 3-(4-hydroxyphenyl)-1-(2,4,6-trihydroxyphenyl)-1-propanone; 3-(4-hydroxyphenyl)-1-(2,4,6-trihydroxyphenyl)propan-1-one

KEGG C00774; MetaCyc PHLORETIN; ChEBI 17276

Formed in:
- 3 H+ + 3 Malonyl-CoA + 4-hydroxydihydrocinnamoyl-CoA => 4 CoA + 3 CO2 + Phloretin (rxn21851, EC 2.3.1.-, 2.3.1.74)
Consumed in:
- H2O + Phloretin => H+ + Phloretate + Phloroglucinol (rxn02077, EC 3.7.1.4)
- Phloretin + UDP-GLUCOSE => UDP + H+ + Phlorizin (rxn21848)
- UDP-glucose + Phloretin => UDP + H+ + Phlorizin (rxn37075, EC 2.4.1.357)
- UDP-glucose + Phloretin => UDP + H+ + 3'-C-glucosylphloretin (rxn45769)
- UDP-glucose + Phloretin => UDP + H+ + trilobatin (rxn55800)
- beta-D-Glucose + Phloretin => H2O + Phlorizin (rxn56754)
- D-Glucose + Phloretin => H2O + Phlorizin (rxn59479)